MNXR204994: reaction in the MetaNetX namespace

Reaction: (2R,3S,4S,5S)-3,4,5,6-Tetrahydroxyoxane-2-carboxylic acid [side 1] = (2R,3S,4S,5S)-3,4,5,6-Tetrahydroxyoxane-2-carboxylic acid [side 2]
Mass and charge balanced. Transport between compartments.

The same reaction in each source database:
- VMH GULURtex: L-Guluronic acid [extracellular] => L-Guluronic acid [periplasm]
